Curated chemical-gene interactions, Comparative Toxicogenomics Database
Organism: Azumapecten farreri

The compound results in increased expression of mRNA:
- ATG12, CDC5, CDO1, CYP3A, GAA, HPGDS, SRR, YARS (PMID 36459772)

The compound results in decreased expression of mRNA:
- DDO, FCER2, MIOX, SMVT (PMID 36459772)

Effects on cell and tissue processes:
- the compound affects amine metabolic process, in Gills (PMID 36459772)
- [the compound affects amine metabolic process] which results in decreased abundance of 5-hydroxykynuramine, in Gills (PMID 36459772)
- [the compound affects amine metabolic process] which results in decreased abundance of N-acetyl-N-formyl-5-methoxykynurenamine, in Gills (PMID 36459772)
- the compound affects amino acid metabolic process, in Gills (PMID 36459772)
- [the compound affects amino acid metabolic process] which results in decreased abundance of Glutamic Acid, in Gills (PMID 36459772)
- [the compound affects amino acid metabolic process] which results in decreased abundance of glutamine tyrosine copolymer, in Gills (PMID 36459772)
- [the compound affects amino acid metabolic process] which results in decreased abundance of Isoleucine, in Gills (PMID 36459772)
- [the compound affects amino acid metabolic process] which results in decreased abundance of Kynurenine, in Gills (PMID 36459772)
- [the compound affects amino acid metabolic process] which results in decreased abundance of Methionine, in Gills (PMID 36459772)
- [the compound affects amino acid metabolic process] which results in decreased abundance of Phenylalanine, in Gills (PMID 36459772)
- [the compound affects amino acid metabolic process] which results in decreased abundance of Tyrosine, in Gills (PMID 36459772)
- the compound results in increased apoptotic process, in Gills (PMID 36459772)
- the compound affects carbohydrate metabolic process, in Gills (PMID 36459772)
- [the compound affects carbohydrate metabolic process] which results in decreased abundance of blasticidin S, in Gills (PMID 36459772)
- the compound affects carboxylic acid metabolic process, in Gills (PMID 36459772)
- [the compound affects carboxylic acid metabolic process] which results in decreased abundance of cinnamic acid, in Gills (PMID 36459772)
- the compound affects carnitine metabolic process, in Gills (PMID 36459772)
- [the compound affects carnitine metabolic process] which results in decreased abundance of 3-methylbutyrylcarnitine, in Gills (PMID 36459772)
- the compound affects fatty acid metabolic process, in Gills (PMID 36459772)
- [the compound affects fatty acid metabolic process] which results in increased abundance of docosapentaenoic acid, in Gills (PMID 36459772)
- [the compound affects fatty acid metabolic process] which results in increased abundance of Eicosapentaenoic Acid, in Gills (PMID 36459772)
- [the compound affects fatty acid metabolic process] which results in increased abundance of pinellic acid, in Gills (PMID 36459772)
- [the compound affects fatty acid metabolic process] which results in increased abundance of protectin D1, in Gills (PMID 36459772)
- the compound affects glutathione metabolic process, in Gills (PMID 36459772)
- [the compound affects glutathione metabolic process] which results in decreased abundance of homoglutathione, in Gills (PMID 36459772)
- [the compound affects glutathione metabolic process] which results in increased abundance of Glutathione, in Gills (PMID 36459772)
- the compound affects heterocycle metabolic process, in Gills (PMID 36459772)
- [the compound affects heterocycle metabolic process] which results in decreased abundance of botryodiplodin, in Gills (PMID 36459772)
- [the compound affects heterocycle metabolic process] which results in decreased abundance of hydroxynefazodone, in Gills (PMID 36459772)
- [the compound affects heterocycle metabolic process] which results in decreased abundance of piperidine, in Gills (PMID 36459772)
- the compound affects hydrocarbon metabolic process, in Gills (PMID 36459772)
- [the compound affects hydrocarbon metabolic process] which results in increased abundance of 2-phenylacetamide, in Gills (PMID 36459772)
- [the compound affects hydrocarbon metabolic process] which results in increased abundance of acetylvalerenolic acid, in Gills (PMID 36459772)
- [the compound affects hydrocarbon metabolic process] which results in increased abundance of salvinorin A, in Gills (PMID 36459772)
- the compound affects icosanoid metabolic process, in Gills (PMID 36459772)
- [the compound affects icosanoid metabolic process] which results in increased abundance of 16-hydroxy-5,8,11,14-eicosatetraenoic acid, in Gills (PMID 36459772)
- the compound results in increased lipid oxidation, in Gills (PMID 36459772)
- [the compound results in increased lipid oxidation] which results in increased abundance of Malondialdehyde, in Gills (PMID 36459772)
- the compound affects melatonin metabolic process, in Gills (PMID 36459772)
- [the compound affects melatonin metabolic process] which results in decreased abundance of 6-hydroxymelatonin glucuronide, in Gills (PMID 36459772)
- the compound affects peptide metabolic process, in Gills (PMID 36459772)
- [the compound affects peptide metabolic process] which results in increased abundance of glycyllysine, in Gills (PMID 36459772)
- the compound affects putrescine metabolic process, in Gills (PMID 36459772)
- [the compound affects putrescine metabolic process] which results in decreased abundance of Spermidine, in Gills (PMID 36459772)
- the compound affects retinoid metabolic process, in Gills (PMID 36459772)
- [the compound affects retinoid metabolic process] which results in increased abundance of vitamin A2, in Gills (PMID 36459772)
- the compound affects steroid metabolic process, in Gills (PMID 36459772)
- [the compound affects steroid metabolic process] which results in decreased abundance of 1,23,25-trihydroxyvitamin D3, in Gills (PMID 36459772)
- [the compound affects steroid metabolic process] which results in decreased abundance of corchoroside A, in Gills (PMID 36459772)
- [the compound affects steroid metabolic process] which results in decreased abundance of sominone, in Gills (PMID 36459772)
- the compound results in increased superoxide dismutase activity, in Gills (PMID 36459772)

Compound: sodium arsenate (MeSH C009277)
